ETOH transport in Acinetobacter baumannii ATCC 19606 = CIP 70.34 = JCM 6841
Subsystem of Curated model of A. baumannii ATCC 19606 (BioModels MODEL2406250008), a genome-scale metabolic model of Acinetobacter baumannii ATCC 19606 = CIP 70.34 = JCM 6841. It holds 1 reaction.

- Ethanol [cytoplasm] <=> External Ethanol [extracellular]. Ethanol permease, no gene assigned.